MNXR166025: reaction in the MetaNetX namespace

Reaction: 3-O-(beta-D-galactosyl-(1->3)-beta-D-galactosyl-(1->4)-beta-D-xylosyl)-L-seryl-[protein] (MNXM1090480) + ATP (MNXM3) = 3-O-(beta-D-galactosyl-(1->3)-beta-D-galactosyl-(1->4)-beta-D-2-O-phosphoxylosyl)-L-seryl-[protein] (MNXM1090915) + ADP (MNXM40333)
Not balanced or not checked.
Compounds:
- 3-O-(beta-D-galactosyl-(1->3)-beta-D-galactosyl-(1->4)-beta-D-xylosyl)-L-seryl-[protein] (MNXM1090480; rheaG:12571)
- ATP (MNXM3; chebi:30616), C10H12N5O13P3, charge -4, SMILES NC1=NC=NC2=C1N=CN2[C@@H]1O[C@H](COP(=O)([O-])OP(=O)([O-])OP(=O)([O-])[O-])[C@@H](O)[C@H]1O
- 3-O-(beta-D-galactosyl-(1->3)-beta-D-galactosyl-(1->4)-beta-D-2-O-phosphoxylosyl)-L-seryl-[protein] (MNXM1090915; rheaG:14558)
- ADP (MNXM40333; chebi:456216), C10H12N5O10P2, charge -3, SMILES NC1=NC=NC2=C1N=CN2[C@@H]1O[C@H](COP(=O)([O-])OP(=O)([O-])[O-])[C@@H](O)[C@H]1O

The same reaction in each source database:
- Rhea 19461: 3-O-(beta-D-galactosyl-(1->3)-beta-D-galactosyl-(1->4)-beta-D-xylosyl)-L-seryl-[protein] + ATP = 3-O-(beta-D-galactosyl-(1->3)-beta-D-galactosyl-(1->4)-beta-D-2-O-phosphoxylosyl)-L-seryl-[protein] + ADP + H(+)
